Pathway figure: Simplified model of the molecular pathways by which pazopanib and AR42 combine to kill cancer cells
Paper: Unconventional Approaches to Modulating the Immunogenicity of Tumor Cells. Laurence Booth, et al. Adv Cancer Res. 2018;137:1-15. PMC6311107, F2
Possible Homo sapiens genes, matched automatically to the figure's text: SOD2, RAF1, TSC2, BAD, MTOR, ULK1, BAX, BID, ATM, ATG13, EIF2A, HDAC6, HDAC2, HDAC10, HDAC11
Possible Mus musculus genes, matched automatically to the figure's text: Sod2, Raf1, Tsc2, Bad, Mtor, Ulk1, Bax, Bid, Atm, Atg13, Eif2a, Hdac6, Hdac2, Hdac10, Hdac11

Caption: A simplified model of the molecular pathways by which pazopanib and AR42 combine to kill cancer cells. As an HDAC inhibitor, AR42 causes DNA damage and causes inhibitory chaperone acetylation. Pazopanib, as a multikinase and chaperone inhibitor, also inhibits chaperone activities as well as many class III receptor tyrosine kinases. DNA damage causes activation of ATM. ATM signals to activate the AMPK. AMPK signaling inactivates RAPTOR and TSC2 resulting in the inactivation of mTORC1 and mTORC2. Downstream of mTOR is the kinase ULK-1; the drug combination via AMPK promotes ULK-1S317 phosphorylation which activates the kinase; the drug combination via mTOR inactivation reduces ULK-1S757 phosphorylation which also activates the kinase. Activated ULK-1 phosphorylates ATG13 which is the key gate-keeper step in permitting autophagosome formation. AR42-induced ATM signaling also acts to reduce the activities of multiple chaperone proteins. Reduced HSP90 and HSP70 function lowers the expression of all receptor tyrosine kinases and the activities of STAT3, STAT5, ERK1/2, and AKT that results in lower expression of ROS/RNS detoxifying enzymes such as TRX and SOD2. Reduced GRP78 function causes activation of PERK and subsequently eIF2α. Enhanced eIF2α signaling reduces the transcription of proteins with short halflives such as c-FLIP-s, MCL-1, and BCL-XL, and enhances expression of Beclin1, DR4, and DR5. Thus, the convergent actions of reduced HSP90 and HSP70 chaperone activity and eIF2α signaling lead to a profound reduction in the protein levels of c-FLIP-s, MCL-1, and BCL-XL which facilitates death receptor signaling through CD95, DR4, and DR5 to activate the extrinsic apoptosis pathway. Enhanced Beclin1 expression converges with elevated ATG13 phosphorylation to produce high levels of autophagosome formation that acts to reduce HDAC2/5/6/10/11 expression but also to stall autophagosome fusion with lysosomes and to stall autolysosome maturation, which likely through cytosolic cathepsin proteases converges with the extrinsic apoptosis pathway to cleave BID and cause mitochondrial dysfunction. Tumor cell killing downstream of the mitochondrion was mediated by AIF and not caspases 3/7. The tumoricidal actions of AIF were facilitated by reduced HSP70 functionality as this chaperone can sequester AIF in the cytosol and prevent its translocation to the nucleus.
